# DEAD-box ATP-dependent RNA helicase 3, chloroplastic
KEGG ortholog K29206
Symbol: RH3
EC: 5.6.2.7

## Genes in model organisms
- Arabidopsis thaliana (thale cress): emb1138
